# Sharp Headache
Organism: Homo sapiens
Source: DisGeNet, disease

Members (5):
- CSF3, GNRH1, IFNA2, IL6, OXT